An enzyme

The enzyme described above: Deleted entry
EC 2.1.1.73
Class: Transferases > Transferring one-carbon groups > Methyltransferases

## Comment
Deleted entry: site-specific DNA-methyltransferase (cytosine-specific). Reaction is that of EC 2.1.1.37, DNA (cytosine-5-)-methyltransferase

## History
EC 2.1.1.73 created 1984, deleted 2003
